# zinc finger protein 219
KEGG ortholog K27241
Symbol: ZNF219

Functional classification:
* KEGG Orthology (KO) > Brite Hierarchies > Protein families: genetic information processing > Transcription factors
* Transcription factors > Eukaryotic type > Zinc finger > Cys2His2 others

Genes in model organisms:
* Homo sapiens (human): ZNF219
* Mus musculus (house mouse): Zfp219
* Rattus norvegicus (rat): Zfp219
* Danio rerio (zebrafish): znf219

References:
* Sakai T et al. Identification of the DNA binding specificity of the human ZNF219 protein and its function as a transcriptional repressor. DNA Res 10:155-65 (2003) doi:10.1093/dnares/10.4.155
* Sakai T et al. Isolation and characterization of a novel zinc finger gene, ZNF219, and mapping to the human chromosome 14q11 region. DNA Res 7:137-41 (2000) doi:10.1093/dnares/7.2.137
